tooth and bone mineralization enabled by sp7 Drer
Organism: Danio rerio
Type: Gene Ontology causal activity model

Activities:
1. promoter-specific chromatin binding, enabled by sp7 [PMID 31894108]
   part of: positive regulation of gene expression [PMID 31894108]

2. positive regulation of gene expression
   input: dlx2b [PMID 31894108]
   is causally upstream of or within odontogenesis [PMID 31894108]

3. positive regulation of gene expression
   input: bglap [PMID 31894108]
   is causally upstream of or within bone mineralization [PMID 31894108]

4. promoter-specific chromatin binding, enabled by sp7 [PMID 31894108]
   part of: positive regulation of gene expression [PMID 31894108]

Gene products: bglap, dlx2b, sp7